# Trimethylenetetraurea
KEGG compound C06386

## Properties
Formula: C7H16N8O4
Exact mass: 276.1295
Mol weight: 276.2531

## Cross-references
PubChem: 8622
ChEBI: 9735
NIKKAJI: J936.329G
